S-ubiquitinyl-UAP-E1-L-cysteine (cpd36307) in ModelSEED biochemistry

formula C5H9N2O2R3S, charge 2; SMILES *[NH2+]CC(=O)SC[C@H]([NH2+]*)C(*)=O

Synonyms: S-ubiquitinyl-[E3-independent ubiquitin-carrier protein E2]-L-cysteine; a [protein]-S-ubiquitinyl-L-cysteine; a [ubiquitin-activating E1 enzyme]-S-ubiquitinyl-L-cysteine; a [ubiquitin-activating enzyme E1]-S-ubiquitinyl-L-cysteine; an [E1 ubiquitin-activating enzyme]-S-ubiquitinyl-L-cysteine; an [RCR-type E3 ubiquitin transferase]-S-ubiquitinyl-L-cysteine

MetaCyc S-ubi-E3-independent-UCP-E2-L-cysteine, S-ubiquitinyl-Protein-Cys, S-ubiquitinyl-UAP-E1-L-cysteine

Formed in:
- ATP + L-Cysteine-Desulfurases + N-Alkylglycine <=> PPi + AMP + S-ubiquitinyl-UAP-E1-L-cysteine (rxn47339, EC 6.2.1.45)
- L-Cysteine-Desulfurases + SAMP-C-Terminal-adenylate <=> AMP + H+ + S-ubiquitinyl-UAP-E1-L-cysteine (rxn58019)
- PROT-CYS + S-ubiquitinyl-UCP-E2-L-cysteine <=> L-Cysteine-Desulfurases + S-ubiquitinyl-UAP-E1-L-cysteine (rxn59814)
Consumed in:
- N-Terminal amino acid + S-ubiquitinyl-UAP-E1-L-cysteine <=> H+ + L-Cysteine-Desulfurases + N-terminal-ubiquitinyl-proteins (rxn42981, EC 2.3.2.25)
- Protein-L-lysine + S-ubiquitinyl-UAP-E1-L-cysteine <=> H+ + L-Cysteine-Desulfurases + PROTEIN-N-UBIQUITYL-LYSINE (rxn43152)
- S-ubiquitinyl-UAP-E1-L-cysteine <=> S-ubiquitinyl-UCP-E2-L-cysteine (rxn44492, EC 2.3.2.23)
- S-ubiquitinyl-UAP-E1-L-cysteine <=> S-ubiquitinyl-E3-independent-E2-Cys (rxn45163)
- S-ubiquitinyl-UAP-E1-L-cysteine <=> S-ubi-N-term-specific-UCP-E2-L-cysteine (rxn47498)
- Proteins-L-Threonines + S-ubiquitinyl-UAP-E1-L-cysteine <=> L-Cysteine-Desulfurases + a [protein]-3-O-ubiquitinyl-L-threonine (rxn58457)